Regulon: T-box(Trp) regulon
Species: Streptococcus pyogenes M1 GAS
Database: RegPrecise 3
Biological process: Amino acid metabolism
Effector: Trp-tRNA
Regulator family: RF00230
Regulog: T-box(Trp) - Streptococcaceae
Regulator type: RNA regulatory element
Size: 1 genes in 1 operons
Method: comparative genomics reconstruction; positions are relative to the first gene's start codon

Regulated operons:
Operon trpS
  Element: TAGAATAAATCTAAA... at -297 (score 102.5)
  trpS (SPy2207): Tryptophanyl-tRNA synthetase (EC 6.1.1.2) ## type 2
